Possible Homo sapiens genes, matched automatically to the figure's text: GRB2, FRS2, CRK, GAB1, DOCK1

Caption: FGFR signaling pathway. After ligand binding, FGFRs dimerize and activate multiple signal transduction pathways. Each pathway induces the expression of specific target genes related to cell proliferation (STATs, RAS/p38/JNKs, and RAS/MAPK/ERK), survival (STATs and PI3K/AKT), and cytoskeleton regulation (PLC/Ca2+). Kinases are color-coded according to their specific signaling pathway. Image created with biorender.com.
Paper: Fibroblast Growth Factor Receptor Functions in Glioblastoma. Ana Jimenez-Pascual, et al. Cells. 2019 Jul;8(7):715. PMC6678715, Figure 3
Pathway figure: FGFR signaling pathway
